AGF1, AT-hook protein of GA feedback 1 (Arabidopsis thaliana)

Lipid-related gene in the LIPID MAPS Proteome Database (LMP009878). Gene ID 829692. UniProt Q6DBQ1.

Synonyms: AT-hook protein of GA feedback 1; F23E12.50; F23E12_50
GO function: sequence-specific DNA binding transcription factor activity (IDA)
GO process: negative regulation of gibberellic acid mediated signaling pathway (IEP); regulation of transcription, DNA-templated (IDA)
GO component: nucleus (IDA)
Domains: DUF296; ESCAROLA